One subsystem of Sco-GEM, a genome-scale metabolic model of Streptomyces coelicolor A3(2): 171 reactions and 155 genes.
The model file names no subsystems; reactions are grouped by the subsystem or pathway that their identifiers have in BiGG, VMH, KEGG or MetaCyc, so a group may be only a fragment of its pathway.

1. acyl-carrier protein synthase, EC 2.7.8.7
   apoprotein + CoA -> acyl carrier protein + H+ + Adenosine 3',5'-bisphosphate  (cytoplasm)
   Genes: acpS

2. 4-amino-4-deoxychorismate synthase, EC 2.6.1.85
   chorismate + L-Glutamine <-> 4-amino-4-deoxychorismate + L-Glutamate  (cytoplasm)
   Genes: SCO1547 or SCH69.21c

3. 4-aminobenzoate synthase, EC 4.1.3.38
   4-amino-4-deoxychorismate -> 4-Aminobenzoate + H+ + Pyruvate  (cytoplasm)
   Genes: SCL11.02c

4. dihydropteroate synthase, EC 2.5.1.15
   4-Aminobenzoate + 6-hydroxymethyl-dihydropterin pyrophosphate -> Dihydropteroate + Diphosphate  (cytoplasm)
   Genes: SCO3398 or SCO5141

5. dihydrofolate synthase, EC 6.3.2.12, 6.3.2.17
   ATP + Dihydropteroate + L-Glutamate -> ADP + 7,8-Dihydrofolate + H+ + Phosphate  (cytoplasm)
   Genes: SCO2614

6. dihydrofolate reductase, EC 1.5.1.3
   7,8-Dihydrofolate + H+ + NADPH <-> NADP+ + 5,6,7,8-Tetrahydrofolate  (cytoplasm)

7. 3-methyl-2-oxobutanoate hydroxymethyltransferase, EC 2.1.2.11
   3-Methyl-2-oxobutanoate + H2O + 5,10-Methylenetetrahydrofolate <-> 2-Dehydropantoate + 5,6,7,8-Tetrahydrofolate  (cytoplasm)
   Genes: panB

8. 2-dehydropantoate 2-reductase, EC 1.1.1.169
   2-Dehydropantoate + H+ + NADPH <-> NADP+ + (R)-Pantoate  (cytoplasm)
   Genes: SCO0462 or SC4B5.12c

9. pantothenate synthase, EC 6.3.2.1
   beta-Alanine + ATP + (R)-Pantoate -> AMP + H+ + (R)-Pantothenate + Diphosphate  (cytoplasm)
   Genes: panC

10. pantothenate kinase, EC 2.7.1.33
   ATP + (R)-Pantothenate -> D-4'-Phosphopantothenate + ADP + H+  (cytoplasm)
   Genes: SCE94.31c or coaA

11. phosphopantothenate-cysteine ligase, EC 6.3.2.5
   D-4'-Phosphopantothenate + CTP + L-Cysteine -> N-((R)-4-Phosphopantothenoyl)-L-cysteine + CMP + H+ + Diphosphate  (cytoplasm)
   Genes: SCO1477

12. phosphopantothenoylcysteine decarboxylase, EC 4.1.1.36
   N-((R)-4-Phosphopantothenoyl)-L-cysteine + H+ -> CO2 + Pantetheine 4'-phosphate  (cytoplasm)
   Genes: SCO1477

13. pantetheine-phosphate adenylyltransferase, EC 2.7.7.3
   ATP + H+ + Pantetheine 4'-phosphate -> Dephospho-CoA + Diphosphate  (cytoplasm)
   Genes: coaD

14. dephospho-CoA kinase, EC 2.7.1.24
   ATP + Dephospho-CoA <-> ADP + CoA + H+  (cytoplasm)
   Genes: SCO1996

15. D-alanine transaminase
   D-Alanine + Pyridoxal 5'-phosphate <-> Pyridoxamine 5'-phosphate + Pyruvate  (cytoplasm)
   Genes: 2SCG4.03c or glyA or glyA or SCO5364

16. pyridoxamine 5'-phosphate oxidase, EC 1.4.3.5
   H2O + O2 + Pyridoxamine 5'-phosphate -> Hydrogen peroxide + Ammonium + Pyridoxal 5'-phosphate  (cytoplasm)
   Genes: SCD10.19c or SC6F11.16c

17. alanine transaminase
   L-Alanine + Pyridoxal 5'-phosphate -> Pyridoxamine 5'-phosphate + Pyruvate  (cytoplasm)
   Genes: 2SCG4.03c or glyA or glyA or SCO5364

18. 1-deoxy-D-xylulose 5-phosphate synthase, EC 2.2.1.7
   Glyceraldehyde 3-phosphate + H+ + Pyruvate -> CO2 + 1-deoxy-D-xylulose 5-phosphate  (cytoplasm)
   Genes: SCO6013 or SC6A5.17

19. 1-deoxy-D-xylulose reductoisomerase, EC 1.1.1.267
   1-deoxy-D-xylulose 5-phosphate + H+ + NADPH <-> 2-C-methyl-D-erythritol 4-phosphate + NADP+  (cytoplasm)
   Genes: SCO5694

20. 2-C-methyl-D-erythritol 4-phosphate cytidylyltransferase, EC 2.7.7.60
   2-C-methyl-D-erythritol 4-phosphate + CTP + H+ <-> 4-(cytidine 5'-diphospho)-2-C-methyl-D-erythritol + Diphosphate  (cytoplasm)
   Genes: ispD

21. 4-(cytidine 5'-diphospho)-2-C-methyl-D-erythritol kinase, EC 2.7.1.148
   4-(cytidine 5'-diphospho)-2-C-methyl-D-erythritol + ATP -> 2-phospho-4-(cytidine 5'-diphospho)-2-C-methyl-D-erythritol + ADP + H+  (cytoplasm)
   Genes: SCE66.27c

22. 2-C-methyl-D-erythritol 2,4-cyclodiphosphate synthase, EC 4.6.1.12
   2-phospho-4-(cytidine 5'-diphospho)-2-C-methyl-D-erythritol -> 2-C-methyl-D-erythritol 2,4-cyclodiphosphate + CMP  (cytoplasm)
   Genes: ispF

23. 2C-methyl-D-erythritol 2,4 cyclodiphosphate dehydratase, EC 1.17.4.3
   2-C-methyl-D-erythritol 2,4-cyclodiphosphate + NADH -> 1-hydroxy-2-methyl-2-(E)-butenyl 4-diphosphate + H2O + NAD+  (cytoplasm)
   Genes: ispG or ispG

24. 1-hydroxy-2-methyl-2-(E)-butenyl 4-diphosphate reductase (dmpp), EC 1.17.7.4
   1-hydroxy-2-methyl-2-(E)-butenyl 4-diphosphate + H+ + NADH -> Dimethylallyl diphosphate + H2O + NAD+  (cytoplasm)
   Genes: ispH

25. dimethylallyltranstransferase, EC 2.5.1.1
   Dimethylallyl diphosphate + Isopentenyl diphosphate -> Geranyl diphosphate + Diphosphate  (cytoplasm)
   Genes: SCO0185 or SCF73.12c or SCO0568 or SCO5250 or SC6A5.12

26. geranyltranstransferase, EC 2.5.1.10
   Geranyl diphosphate + Isopentenyl diphosphate -> Farnesyl diphosphate + Diphosphate  (cytoplasm)
   Genes: SCO0185 or SCF73.12c or SCO0568 or SCO5250 or SC6A5.12

27. Heme O synthase, EC 2.5.1.141
   Farnesyl diphosphate + H2O + Protoheme -> Heme O + Diphosphate  (cytoplasm)
   Genes: SCC22.16c

28. Heme A synthase, EC 1.3
   H2O + Heme O -> 4 H+ + Heme A  (cytoplasm)
   Genes: SCC22.12

29. Undecaprenyl diphosphate synthase, EC 2.5.1.31
   Farnesyl diphosphate + 8 Isopentenyl diphosphate -> 8 Diphosphate + Undecaprenyl diphosphate  (cytoplasm)
   Genes: SCO2509

30. isopentenyl-diphosphate D-isomerase, EC 5.3.3.2
   Isopentenyl diphosphate <-> Dimethylallyl diphosphate  (cytoplasm)
   Genes: SC5F2A.33c

31. 1-hydroxy-2-methyl-2-(E)-butenyl 4-diphosphate reductase (ipdp), EC 1.17.1.2
   1-hydroxy-2-methyl-2-(E)-butenyl 4-diphosphate + H+ + NADH -> H2O + Isopentenyl diphosphate + NAD+  (cytoplasm)
   Genes: ispH

32. thiazole phosphate synthesis
   ATP + dehydroglycine + 1-deoxy-D-xylulose 5-phosphate + H+ + [Enzyme]-S-sulfanylcysteine + NADPH -> 4-Methyl-5-(2-phosphoethyl)-thiazole + AMP + CO2 + 2 H2O + [Enzyme]-cysteine + NADP+ + Diphosphate  (cytoplasm)
   Genes: SC2A11.20 and SC6E10.02

33. thiamine-phosphate diphosphorylase, EC 2.5.1.3
   2-Methyl-4-amino-5-hydroxymethylpyrimidine diphosphate + 4-Methyl-5-(2-phosphoethyl)-thiazole + H+ <-> Diphosphate + Thiamin monophosphate  (cytoplasm)
   Genes: thiE

34. thiamine-phosphate kinase, EC 2.7.4.16
   ATP + Thiamin monophosphate -> ADP + Thiamine diphosphate  (cytoplasm)
   Genes: SC7A1.06

35. nucleoside triphosphate phosphohydrolase, EC 3.6.1.15
   H2O + Thiamine diphosphate -> H+ + Phosphate + Thiamin monophosphate  (cytoplasm)
   Genes: SCE19A.02c

36. ISC/NIF Cysteine desulfuration, EC 2.8.1.7
   L-Cysteine + [Enzyme]-cysteine -> L-Alanine + [Enzyme]-S-sulfanylcysteine  (cytoplasm)
   Genes: SCC22.03c or SCO2157 or SC2A11.20

37. 8-amino-7-oxononanoate synthase, EC 2.3.1.47
   L-Alanine + Pimeloyl-[acyl-carrier protein] -> 8-Amino-7-oxononanoate + acyl carrier protein + CO2  (cytoplasm)
   Genes: SCO1243

38. adenosylmethionine-8-amino-7-oxononanoate transaminase, EC 2.6.1.62
   8-Amino-7-oxononanoate + S-Adenosyl-L-methionine <-> S-Adenosyl-4-methylthio-2-oxobutanoate + 7,8-Diaminononanoate  (cytoplasm)
   Genes: SCO1245

39. dethiobiotin synthase, EC 6.3.3.3
   ATP + CO2 + 7,8-Diaminononanoate <-> ADP + Dethiobiotin + 3 H+ + Phosphate  (cytoplasm)
   Genes: bioD

40. Biotin synthase, EC 2.8.1.6
   [2Fe-2S] iron-sulfur cluster + S-Adenosyl-L-methionine + Dethiobiotin -> [2Fe-1S] desulfurated iron-sulfur cluster + Biotin + 5'-Deoxyadenosine + H+ + L-Methionine  (cytoplasm)
   Genes: SCO1244

41. SUF [2Fe-2S] regeneration
   [2Fe-1S] desulfurated iron-sulfur cluster + ATP + H2O + SufBCD scaffold complex + SufSE with bound sulfur -> ADP + 5 H+ + Phosphate + SufBCD with bound [2Fe-2S] cluster + SufSE sulfur acceptor complex  (cytoplasm)
   Genes: SCC22.07c and SCC22.04c and SCC22.06c and SCC22.03c

42. SUF [2Fe-2S] Synthesis II
   ATP + FADH2 + 2 Fe2+ + H2O + SufBCD with bound [2Fe-2S] cluster + 2 SufSE with bound sulfur -> ADP + FAD + 7 H+ + Phosphate + SufBCD with two bound [2Fe-2S] clusters + 2 SufSE sulfur acceptor complex  (cytoplasm)
   Genes: SCC22.07c and SCC22.04c and SCC22.06c and SCC22.03c

43. SUF [4Fe-4S] Reduction
   FADH2 + 2 H+ + SufBCD with two bound [2Fe-2S] clusters -> FAD + SufBCD with bound [4Fe-4S] cluster  (cytoplasm)
   Genes: SCC22.07c and SCC22.04c and SCC22.06c

44. SUF [4Fe-4S] Transfer
   4 H+ + SufBCD with bound [4Fe-4S] cluster -> [4Fe-4S] iron-sulfur cluster + SufBCD scaffold complex  (cytoplasm)
   Genes: SCC22.07c and SCC22.04c and SCC22.06c

45. iron-sulfur cluster damage (peroxide, spontaneous)
   2 [4Fe-4S] iron-sulfur cluster + Hydrogen peroxide + 2 H+ -> 2 [3Fe-4S] damaged iron-sulfur cluster + 2 Fe3+ + 2 H2O  (cytoplasm)
   Genes: none (spontaneous)

46. iron-sulfur cluster repair
   [3Fe-4S] damaged iron-sulfur cluster + Fe2+ -> [4Fe-4S] iron-sulfur cluster  (cytoplasm)

47. iron-sulfur cluster damage (nitrous oxide, spontaneous)
   2 [4Fe-4S] iron-sulfur cluster + 2 H+ + 2 Nitric oxide -> 2 [3Fe-4S] damaged iron-sulfur cluster + 2 Fe3+ + H2O + Nitrous oxide  (cytoplasm)
   Genes: none (spontaneous)

48. Fe(III) reduction
   FADH2 + 2 Fe3+ -> FAD + 2 Fe2+ + 2 H+  (cytoplasm)

49. Ferrochelatase, EC 4.99.1.1
   Fe2+ + Protoporphyrin -> 2 H+ + Protoheme  (cytoplasm)
   Genes: hemH

50. SUF [2Fe-2S] Synthesis
   ATP + FADH2 + 2 Fe2+ + H2O + SufBCD scaffold complex + 2 SufSE with bound sulfur -> ADP + FAD + 7 H+ + Phosphate + SufBCD with bound [2Fe-2S] cluster + 2 SufSE sulfur acceptor complex  (cytoplasm)
   Genes: SCC22.07c and SCC22.04c and SCC22.06c and SCC22.03c

51. SUF [2Fe-2S] Transfer
   4 H+ + SufBCD with bound [2Fe-2S] cluster -> [2Fe-2S] iron-sulfur cluster + SufBCD scaffold complex  (cytoplasm)
   Genes: SCC22.07c and SCC22.04c and SCC22.06c

52. SUF Cysteine desulfuration
   L-Cysteine + SufSE sulfur acceptor complex -> L-Alanine + SufSE with bound sulfur  (cytoplasm)
   Genes: SCC22.03c

53. sirohydrochlorin ferrochelatase, EC 4.99.1.4
   Fe2+ + sirohydrochlorin -> 3 H+ + Siroheme  (cytoplasm)
   Genes: SCL11.09c

54. Lipoate synthase
   [4Fe-4S] iron-sulfur cluster + 2 S-Adenosyl-L-methionine + NAD+ + Protein N6-(octanoyl)lysine -> [2Fe-2S] iron-sulfur cluster + 2 5'-Deoxyadenosine + 2 Fe2+ + Protein N6-(lipoyl)lysine + 2 L-Methionine + NADH  (cytoplasm)
   Genes: SCO2194

55. 5'-deoxyadenosine nuclosidase
   5'-Deoxyadenosine + H2O -> 5'-deoxyribose + Adenine  (cytoplasm)

56. MoaD sulfuration (nadh, assumed)
   [Enzyme]-S-sulfanylcysteine + MoaD Protein with bound AMP + NADH -> AMP + [Enzyme]-cysteine + MoaD Protein with thiocarboxylate + NAD+  (cytoplasm)
   Genes: SC2A11.20 and 2SC3B6.25

57. molybdopterin synthase
   cyclic pyranopterin monophosphate + Cu2+ + 2 MoaD Protein with thiocarboxylate -> 5 H+ + 2 MoaD Protein with carboxylate + molybdopterin  (cytoplasm)
   Genes: 2SC3B6.25

58. molybdopterin synthase sulfurylase
   ATP + H+ + MoaD Protein with carboxylate -> MoaD Protein with bound AMP + Diphosphate  (cytoplasm)
   Genes: 2SC3B6.02

59. molybdopterin adenylyltransferase, EC 2.7.7.75
   ATP + H+ + molybdopterin -> Adenylated molybdopterin + Diphosphate  (cytoplasm)
   Genes: moaB

60. bis-molybdenum cofactor synthase
   molybdenum cofactor + Adenylated molybdopterin -> AMP + bis-molybdenum cofactor + Cu2+  (cytoplasm)
   Genes: moeA or SCGD3.28c

61. bis-molybdopterin guanine dinucleotide synthase (single GDP)
   bis-molybdenum cofactor + GTP + H+ -> bis-molybdopterin mono-guanine dinucleotide + Diphosphate  (cytoplasm)
   Genes: SCGD3.29c

62. bis-molybdopterin guanine dinucleotide synthase
   bis-molybdopterin mono-guanine dinucleotide + GTP + H+ -> bis-molybdopterin guanine dinucleotide + Diphosphate  (cytoplasm)
   Genes: SCGD3.29c

63. tungsten bispterin cofactor synthase
   Adenylated molybdopterin + tungsten binding cofactor -> AMP + tungsten bispterin cofactor + Cu2+  (cytoplasm)
   Genes: moeA or SCGD3.28c

64. tungsten bispterin guanine dinucleotide synthase (single GDP)
   tungsten bispterin cofactor + GTP + H+ -> tungsten bispterin cofactor mono-guanine dinucleotide + Diphosphate  (cytoplasm)
   Genes: SCGD3.29c

65. tungsten bispterin guanine dinucleotide synthase
   tungsten bispterin cofactor mono-guanine dinucleotide + GTP + H+ -> tungsten bispterin cofactor guanine dinucleotide + Diphosphate  (cytoplasm)
   Genes: SCGD3.29c

66. molybdenum cofactor synthase, EC 2.10.1.1
   2 H+ + Molybdate + Adenylated molybdopterin -> AMP + Cu2+ + H2O + molybdenum cofactor  (cytoplasm)
   Genes: moeA or SCGD3.28c

67. molybdopterin guanine dinucleotide synthase
   GTP + H+ + molybdenum cofactor -> molybdopterin guanine dinucleotide + Diphosphate  (cytoplasm)
   Genes: SCGD3.29c

68. tungsten pterin cofactor synthase
   2 H+ + Adenylated molybdopterin + Tungstate -> AMP + Cu2+ + H2O + tungsten binding cofactor  (cytoplasm)
   Genes: moeA or SCGD3.28c

69. Glutamyl-tRNA synthetase, EC 6.1.1.17
   ATP + L-Glutamate + tRNA (Glu) -> AMP + L-Glutamyl-tRNA(Glu) + Diphosphate  (cytoplasm)
   Genes: gltX or G_SCO5498 or G_SCO5499

70. glutamyl-tRNA reductase, EC 1.2.1.70
   L-Glutamyl-tRNA(Glu) + H+ + NADPH -> L-Glutamate 1-semialdehyde + NADP+ + tRNA (Glu)  (cytoplasm)
   Genes: hemA

71. glutamate-1-semialdehyde aminotransferase, EC 5.4.3.8
   L-Glutamate 1-semialdehyde <-> 5-Amino-4-oxopentanoate  (cytoplasm)
   Genes: SCF62.27 or SCO4469

72. porphobilinogen synthase, EC 4.2.1.24
   2 5-Amino-4-oxopentanoate -> 2 H2O + H+ + Porphobilinogen  (cytoplasm)
   Genes: SCO3311

73. hydroxymethylbilane synthase, EC 2.5.1.61
   H2O + 4 Porphobilinogen -> Hydroxymethylbilane + 4 Ammonium  (cytoplasm)
   Genes: hemC or hemC

74. uroporphyrinogen-III synthase, EC 4.2.1.75
   Hydroxymethylbilane -> H2O + Uroporphyrinogen III  (cytoplasm)
   Genes: SCE59.17c or SCE68.15c

75. uroporphyrinogen methyltransferase, EC 2.1.1.107
   2 S-Adenosyl-L-methionine + Uroporphyrinogen III -> 2 S-Adenosyl-L-homocysteine + dihydrosirohydrochlorin + H+  (cytoplasm)
   Genes: SCL11.09c or SCE68.15c

76. S-adenosyl-L-methionine:cobalt-precorrin-5B (C1)-methyltransferase, EC 2.1.1.195
   S-Adenosyl-L-methionine + Cobalt-precorrin 5B <-> S-Adenosyl-L-homocysteine + cobalt-precorrin 6 + H+  (cytoplasm)

77. cobalt-precorrin-6A reductase, EC 1.3.1.54
   cobalt-precorrin 6 + H+ + NADPH -> cobalt-dihydro-precorrin 6 + NADP+  (cytoplasm)
   Genes: SCO3283

78. sirohydrochlorin dehydrogenase (NAD), EC 1.3.1.76
   dihydrosirohydrochlorin + NAD+ -> H+ + NADH + sirohydrochlorin  (cytoplasm)
   Genes: SCL11.09c

79. uroporphyrinogen decarboxylase (uroporphyrinogen III), EC 4.1.1.37
   4 H+ + Uroporphyrinogen III -> 4 CO2 + Coproporphyrinogen III  (cytoplasm)
   Genes: hemE

80. Oxygen Independent coproporphyrinogen-III oxidase, EC 1.3.99.22
   2 S-Adenosyl-L-methionine + Coproporphyrinogen III -> 2 CO2 + 2 5'-Deoxyadenosine + 2 L-Methionine + Protoporphyrinogen IX  (cytoplasm)
   Genes: SCC77.26c

81. protoporphyrinogen oxidase (aerobic), EC 1.3.3.4
   1.5 O2 + Protoporphyrinogen IX -> 3 H2O + Protoporphyrin  (cytoplasm)
   Genes: SCO6041

82. O-Phospho-4-hydroxy-L-threonine:2-oxoglutarate aminotransferase, EC 2.6.1.52
   L-Glutamate + 2-Oxo-3-hydroxy-4-phosphobutanoate <-> 2-Oxoglutarate + O-Phospho-4-hydroxy-L-threonine  (cytoplasm)
   Genes: SCD19.21c

83. 2-succinyl-5-enolpyruvyl-6-hydroxy-3-cyclohexene-1-carboxylate synthase, EC 2.2.1.9
   2-Oxoglutarate + H+ + Isochorismate <-> 2-Succinyl-5-enolpyruvyl-6-hydroxy-3-cyclohexene-1-carboxylate + CO2  (cytoplasm)

84. 2-succinyl-6-hydroxy-2,4-cyclohexadiene-1-carboxylate synthase, EC 4.2.99.20
   2-Succinyl-5-enolpyruvyl-6-hydroxy-3-cyclohexene-1-carboxylate -> SHCHC + Pyruvate  (cytoplasm)

85. o-succinylbenzoate synthase, EC 4.2.1.113
   SHCHC <-> H2O + O-succinylbenzoate  (cytoplasm)

86. o-succinylbenzoate-CoA ligase, EC 6.2.1.26
   ATP + CoA + O-succinylbenzoate -> AMP + Diphosphate + o-Succinylbenzoyl-CoA  (cytoplasm)

87. naphthoate synthase, EC 4.1.3.36
   o-Succinylbenzoyl-CoA -> CoA + 1,4-Dihydroxy-2-naphthoate  (cytoplasm)

88. 4-Hydroxy-L-threonine synthase, EC 4.2.3.1
   H2O + O-Phospho-4-hydroxy-L-threonine -> 4-Hydroxy-L-threonine + Phosphate  (cytoplasm)
   Genes: SCD95A.26 or SCO5355

89. adenosylcobyric acid synthase (glutamine-hydrolysing), EC 6.3.5.10
   Adenosyl cobyrinate diamide + 4 ATP + 4 L-Glutamine + 4 H2O -> adenosyl-cobyric acid + 4 ADP + 4 L-Glutamate + 4 H+ + 4 Phosphate  (cytoplasm)
   Genes: cobQ

90. aspartate 1-decarboxylase, EC 4.1.1.11, 4.1.1.15
   L-Aspartate + H+ -> beta-Alanine + CO2  (cytoplasm)
   Genes: SCO0978 or SCO3416

91. L-aspartate oxidase, EC 1.4.3.16
   L-Aspartate + Ubiquinone -> Iminoaspartate + ubiquinol-8  (cytoplasm)
   Genes: SCO3382

92. quinolinate synthase, EC 2.5.1.72
   Dihydroxyacetone phosphate + Iminoaspartate -> 2 H2O + H+ + Phosphate + Quinolinate  (cytoplasm)
   Genes: SC6G10.35

93. nicotinate-nucleotide diphosphorylase (carboxylating), EC 2.4.2.19
   2 H+ + 5-Phospho-alpha-D-ribose 1-diphosphate + Quinolinate -> CO2 + Nicotinate D-ribonucleotide + Diphosphate  (cytoplasm)
   Genes: SCO3381

94. Nicotinate-nucleotide dimethylbenzimidazole phosphoribosyltransferase, EC 2.4.2.21
   5,6-Dimethylbenzimidazole + Nicotinate D-ribonucleotide <-> N1-(5-Phospho-alpha-D-ribosyl)-5,6-dimethylbenzimidazole + H+ + Nicotinate  (cytoplasm)
   Genes: SCL11.10c or cobT

95. alpha-ribazole 5-phosphate phosphatase, EC 3.1.3.73
   N1-(5-Phospho-alpha-D-ribosyl)-5,6-dimethylbenzimidazole + H2O -> Phosphate + N1-(alpha-D-ribosyl)-5,6-dimethylbenzimidazole  (cytoplasm)
   Genes: SCO2299

96. Adenosylcobalamin 5'-phosphate synthase, EC 2.7.8.26
   Adenosine-GDP-cobinamide + N1-(alpha-D-ribosyl)-5,6-dimethylbenzimidazole -> Adenosylcobalamin + GMP + H+  (cytoplasm)
   Genes: SC5F7.24

97. nicotinic acid mononucleotide pyrophosphorylase, EC 6.3.4.21
   ATP + H2O + Nicotinate + 5-Phospho-alpha-D-ribose 1-diphosphate -> ADP + Nicotinate D-ribonucleotide + Phosphate + Diphosphate  (cytoplasm)
   Genes: SCJ1.20 or SCE19A.17

98. nicotinamidase, EC 3.5.1.19
   H2O + Nicotinamide <-> Nicotinate + Ammonium  (cytoplasm)
   Genes: SCE19A.18

99. L-aspartate oxidase, EC 1.5.99
   L-Aspartate + Fumarate -> Iminoaspartate + Succinate  (cytoplasm)
   Genes: SCO3382

100. L-aspartate oxidase, EC 1.4.3.16
   L-Aspartate + O2 -> Hydrogen peroxide + Iminoaspartate  (cytoplasm)
   Genes: SCO3382

101. Cobinamide adenyltransferase, EC 2.5.1.17
   ATP + Cobinamide + H+ -> Adenosyl cobinamide + Inorganic triphosphate  (cytoplasm)
   Genes: cobO or SCO5381

102. Adenosyl cobinamide kinase, EC 2.7.1.156
   Adenosyl cobinamide + ATP -> Adenosyl cobinamide phosphate + ADP + H+  (cytoplasm)
   Genes: SC5F7.28

103. Adenosyl cobinamide phosphate guanyltransferase, EC 2.7.7.62
   Adenosyl cobinamide phosphate + GTP + H+ -> Adenosine-GDP-cobinamide + Diphosphate  (cytoplasm)
   Genes: SC5F7.28

104. cob(I)alamin adenosyltransferase, EC 2.5.1.17
   ATP + Cob(I)alamin + H+ -> Adenosylcobalamin + Inorganic triphosphate  (cytoplasm)
   Genes: cobO or SCO5381

105. cobalt-precorrin 5A acylhydrolase, EC 3.7.1.12
   Cobalt-precorrin 5A + H2O <-> Acetaldehyde + Cobalt-precorrin 5B  (cytoplasm)
   Genes: SCI39.04

106. cobalt-precorrin-2 C20-methyltransferase, EC 2.1.1.151
   S-Adenosyl-L-methionine + cobalt-precorrin 2 -> S-Adenosyl-L-homocysteine + Cobalt-factor III  (cytoplasm)
   Genes: cobI

107. cobalt-precorrin-3B C17-methyltransferase, EC 2.1.1.131
   S-Adenosyl-L-methionine + cobalt-precorrin 3 -> S-Adenosyl-L-homocysteine + cobalt-precorrin 4  (cytoplasm)
   Genes: SCI39.04

108. cyclic pyranopterin monophosphate synthase, EC 4.1.99.18
   GTP + H2O -> cyclic pyranopterin monophosphate + Diphosphate  (cytoplasm)
   Genes: moaA and moaC

109. 3,4-Dihydroxy-2-butanone-4-phosphate synthase, EC 4.1.99.12
   D-Ribulose 5-phosphate -> 3,4-dihydroxy-2-butanone 4-phosphate + Formate + H+  (cytoplasm)
   Genes: SCO1441

110. riboflavin synthase, EC 2.5.1.78
   4-(1-D-Ribitylamino)-5-aminouracil + 3,4-dihydroxy-2-butanone 4-phosphate -> 6,7-Dimethyl-8-(1-D-ribityl)lumazine + 2 H2O + Phosphate  (cytoplasm)
   Genes: ribH

111. riboflavin synthase, EC 2.5.1.9
   2 6,7-Dimethyl-8-(1-D-ribityl)lumazine -> 4-(1-D-Ribitylamino)-5-aminouracil + Riboflavin  (cytoplasm)
   Genes: SC6D7A.06c

112. flavin reductase, EC 6.2.1.1
   H+ + NADPH + Riboflavin <-> NADP+ + Reduced riboflavin  (cytoplasm)
   Genes: SCBAC1A6.26c

113. riboflavin kinase, EC 2.7.1.26
   ATP + Riboflavin <-> ADP + FMN + H+  (cytoplasm)
   Genes: SCO5711

114. FMN adenylyltransferase, EC 2.7.7.2
   ATP + FMN + H+ -> FAD + Diphosphate  (cytoplasm)
   Genes: SCO5711

115. FMN reductase, EC 1.5.1.42
   FMN + H+ + NADH <-> Reduced FMN + NAD+  (cytoplasm)
   Genes: SCE15.12c

116. 5,6-dimethylbenzimidazole synthase, EC 1.14.99.40
   Reduced FMN + O2 -> Dialuric acid + 5,6-Dimethylbenzimidazole + D-Erythrose 4-phosphate  (cytoplasm)

117. Erythrose 4-phosphate dehydrogenase, EC 1.2.1.72
   D-Erythrose 4-phosphate + H2O + NAD+ -> 4-Phospho-D-erythronate + 2 H+ + NADH  (cytoplasm)
   Genes: SCO1947 or SCO7040 or SCO7511

118. FMN reductase, EC 1.5.1.38
   FMN + H+ + NADPH <-> Reduced FMN + NADP+  (cytoplasm)
   Genes: SCE15.12c or SCBAC1A6.26c

119. 2,3-dihydro-2,3-dihydroxybenzoate dehydrogenase, EC 1.3.1.28
   (2S,3S)-2,3-dihydroxy-2,3-dihydrobenzoate + NAD+ -> 2,3-dihydroxybenzoate + H+ + NADH  (cytoplasm)
   Genes: G_SCO4168

120. 2,3-dihydroxybenzoate-AMP ligase;(2,3-dihydroxybenzoyl)adenylate synthase, EC 2.7.7.58
   2,3-dihydroxybenzoate + ATP + H+ -> 2,3-dihydroxybenzoyladenylate + Diphosphate  (cytoplasm)
   Genes: G_SCO7681

121. ATP-dependent DNA helicase, EC 3.6.1.-
   Dihydroneopterin phosphate + H2O -> Dihydroneopterin + H+ + Phosphate  (cytoplasm)

122. dihydroneopterin aldolase reversible, EC 4.1.2.25
   Dihydroneopterin <-> 6-hydroxymethyl dihydropterin + Glycolaldehyde  (cytoplasm)
   Genes: SCO3400

123. 6-hydroxymethyl-dihydropterin pyrophosphokinase, EC 2.7.6.3
   6-hydroxymethyl dihydropterin + ATP -> 6-hydroxymethyl-dihydropterin pyrophosphate + AMP + H+  (cytoplasm)
   Genes: SCO3401

124. Dihydroneopterin epimerase
   Dihydroneopterin <-> Dihydromonapterin  (cytoplasm)
   Genes: SCO3400

125. 1-Deoxy-D-xylulose kinase, EC 2.7.1
   ATP + 1-deoxy-D-xylulose -> ADP + 1-deoxy-D-xylulose 5-phosphate + H+  (cytoplasm)
   Genes: SCO1170 or SCO2462

126. FAD reductase, EC 1.5.1.45
   FAD + H+ + NADPH -> FADH2 + NADP+  (cytoplasm)
   Genes: SCBAC1A6.26c

127. S-hydroxymethyl-glutathione dehydrogenase;NAD- and glutathione-dependent formaldehyde dehydrogenase;hydroxymethylglutathione dehydrogenase (NADH), EC 1.1.1.284
   S-(hydroxymethyl)glutathione + NAD+ -> S-formylglutathione + H+ + NADH  (cytoplasm)
   Genes: SCO1705

128. S-(hydroxymethyl)glutathione synthase (spontaneous), EC 4.4.1.22
   S-(hydroxymethyl)glutathione -> Formaldehyde + Reduced glutathione  (cytoplasm)

129. GDP diphosphokinase, EC 2.7.6.5
   ATP + GDP -> AMP + H+ + Guanosine 3',5'-bis(diphosphate)  (cytoplasm)
   Genes: SCO1513 or SC4H2.15
   Evidence: PMID 18051762

130. guanosine-3',5'-bis(diphosphate) 3'-diphosphatase, EC 3.1.7.2
   H2O + Guanosine 3',5'-bis(diphosphate) -> GDP + Diphosphate  (cytoplasm)
   Genes: SCO1513 or SC4H2.15
   Evidence: PMID 18051762

131. GTP cyclohydrolase I, EC 3.5.4.16
   GTP + H2O -> 2-Amino-4-hydroxy-6-(erythro-1,2,3-trihydroxypropyl)dihydropteridine triphosphate + Formate + H+  (cytoplasm)
   Genes: folE

132. GTP cyclohydrolase II (25drapp), EC 3.5.4.25
   GTP + 3 H2O -> 2,5-Diamino-6-(ribosylamino)-4-(3H)-pyrimidinone 5'-phosphate + Formate + 2 H+ + Diphosphate  (cytoplasm)
   Genes: SCO1441 or ribA or SCO6655

133. diaminohydroxyphosphoribosylaminopryrimidine deaminase (25drapp), EC 3.5.4.26
   2,5-Diamino-6-(ribosylamino)-4-(3H)-pyrimidinone 5'-phosphate + H2O + H+ -> 5-Amino-6-(5'-phosphoribosylamino)uracil + Ammonium  (cytoplasm)
   Genes: SCO2688

134. 5-amino-6-(5-phosphoribosylamino)uracil reductase, EC 1.1.1.193
   5-Amino-6-(5'-phosphoribosylamino)uracil + H+ + NADPH <-> 5-Amino-6-(5'-phosphoribitylamino)uracil + NADP+  (cytoplasm)
   Genes: SCO2688 or SC9B1.05 or SCD17.10

135. pyrimidine phosphatase, EC 3.1.3.-
   5-Amino-6-(5'-phosphoribitylamino)uracil + H2O -> 4-(1-D-Ribitylamino)-5-aminouracil + Phosphate  (cytoplasm)

136. GTP diphosphokinase, EC 2.7.6.5
   ATP + GTP -> AMP + Guanosine 3'-diphosphate 5'-triphosphate + H+  (cytoplasm)
   Genes: SCO1513 or SC4H2.15
   Evidence: PMID 18051762

137. guanosine 3'-diphosphate 5'-triphosphate 3'-diphosphatase, EC 3.1.7.2
   Guanosine 3'-diphosphate 5'-triphosphate + H2O -> GTP + Diphosphate  (cytoplasm)
   Genes: SCO1513 or SC4H2.15
   Evidence: PMID 18051762

138. guanosine-5'-triphosphate,3'-diphosphate diphosphatase, EC 3.6.1.11, 3.6.1.40
   Guanosine 3'-diphosphate 5'-triphosphate + H2O -> H+ + Phosphate + Guanosine 3',5'-bis(diphosphate)  (cytoplasm)
   Genes: SCE41.02c or SCE7.15c

139. 4-hydroxybenzoate octaprenyltransferase, EC 2.5.1.39
   4-hydroxybenzoate + all-trans-Octaprenyl diphosphate -> 3-octaprenyl-4-hydroxybenzoate + Diphosphate  (cytoplasm)
   Genes: G_SCO3242 or G_SCO4491 or G_SCO6574

140. 3-octaprenyl-4-hydroxybenzoate decarboxylase, EC 4.1.1.98
   3-octaprenyl-4-hydroxybenzoate + H+ -> 2-octaprenylphenol + CO2  (cytoplasm)
   Genes: G_SCO4490 or G_SCO4492

141. hydroxymethylpyrimidine kinase (ATP), EC 2.7.1.49
   4-Amino-5-hydroxymethyl-2-methylpyrimidine + ATP -> 4-Amino-2-methyl-5-phosphomethylpyrimidine + ADP + H+  (cytoplasm)
   Genes: SC7A1.07

142. phosphomethylpyrimidine kinase, EC 2.7.4.7
   4-Amino-2-methyl-5-phosphomethylpyrimidine + ATP -> 2-Methyl-4-amino-5-hydroxymethylpyrimidine diphosphate + ADP  (cytoplasm)
   Genes: SC7A1.07

143. isochorismate synthase, EC 5.4.4.2
   chorismate <-> Isochorismate  (cytoplasm)
   Genes: SCO7691

144. Lipoate-ATP adenylate transferase, EC 6.3.1.20
   ATP + Lipoate -> lipoyl-AMP + Diphosphate  (cytoplasm)
   Genes: SC1A6.12c

145. Lipoyl-adenylate protein ligase, EC 6.3.1.20
   lipoyl-AMP -> AMP + H+ + Protein N6-(lipoyl)lysine  (cytoplasm)
   Genes: SC1A6.12c

146. Lipoyl(octanoyl) transferase, EC 2.3.1.181
   H+ + Octanoyl-ACP (n-C8:0ACP) -> acyl carrier protein + Protein N6-(octanoyl)lysine  (cytoplasm)
   Genes: lipB

147. threonine-phosphate synthase, EC 2.7.1.177
   ATP + L-Threonine <-> ADP + H+ + L-Threonine O-3-phosphate  (cytoplasm)

148. threonine-phosphate decarboxylase, EC 4.1.1.81
   H+ + L-Threonine O-3-phosphate -> D-1-Aminopropan-2-ol O-phosphate + CO2  (cytoplasm)
   Genes: SCI39.06

149. malonyl-CoA:malonamoyl-[acyl-carrier protein] malonyltransferase, EC 2.3.1.260
   8 H+ + 8 Malonyl-CoA + Malonamoyl-[acyl-carrier protein] <-> 8 CO2 + 8 CoA + 18-Carbamoyl-3,5,7,9,11,13,15,17-octaoxooctadecanoyl-[acp]  (cytoplasm)
   Genes: SCO5087 and SCO5088

150. NAD diphosphatase, EC 3.6.1.22
   H2O + NAD+ -> AMP + 2 H+ + NMN  (cytoplasm)
   Genes: 2SC3B6.10

151. nicotinamide-nucleotide adenylyltransferase, EC 2.7.7.18
   ATP + H+ + NMN <-> NAD+ + Diphosphate  (cytoplasm)
   Genes: nadD

152. NMN amidohydrolase, EC 3.5.1.42
   H2O + NMN -> Ammonium + Nicotinate D-ribonucleotide  (cytoplasm)
   Genes: G_SCO5754

153. NAD kinase, EC 2.7.1.23
   ATP + NAD+ -> ADP + H+ + NADP+  (cytoplasm)
   Genes: SCO0410 or ppnK

154. NAD synthase (nh3), EC 6.3.1.5, 6.3.5.1
   ATP + Deamino-NAD+ + Ammonium -> AMP + H+ + NAD+ + Diphosphate  (cytoplasm)
   Genes: nadE or SCO2238

155. Octanoate non-lipoylated apo domain ligase
   ATP + H+ + octanoate (n-C8:0) -> AMP + Protein N6-(octanoyl)lysine + Diphosphate  (cytoplasm)
   Genes: SC1A6.12c

156. 3-Oxo-glutaryl-[ACP] methyl ester reductase, EC 1.1.1.100
   H+ + NADPH + 3-Oxo-glutaryl-[acyl-carrier protein] methyl ester -> 3-Hydroxyglutaryl-[acyl-carrier protein] methyl ester + NADP+  (cytoplasm)
   Genes: fabG or fabG or SCO1346 or SCO1815 or SCI8.16 or fabG or SCD31.06

157. 3-Oxo-glutaryl-[ACP] methyl ester dehydratase, EC 4.2.1.59
   3-Hydroxyglutaryl-[acyl-carrier protein] methyl ester -> Enoylglutaryl-[acyl-carrier protein] methyl ester + H2O  (cytoplasm)

158. Enoylglutaryl-[ACP] methyl ester reductase, EC 1.3.1.10
   Enoylglutaryl-[acyl-carrier protein] methyl ester + H+ + NADPH -> Glutaryl-[acyl-carrier protein] methyl ester + NADP+  (cytoplasm)
   Genes: SCO1814

159. 3-Oxo-pimeloyl-[ACP] methyl ester synthase, EC 2.3.1.179
   Glutaryl-[acyl-carrier protein] methyl ester + H+ + Malonyl-[acyl-carrier protein] -> acyl carrier protein + CO2 + 3-Oxo-pimeloyl-[acyl-carrier protein] methyl ester  (cytoplasm)
   Genes: SCO0548 or SCO2390 or SCO1266 or SCO3248

160. 3-Oxo-pimeloyl-[ACP] methyl ester reductase, EC 1.1.1.100
   H+ + NADPH + 3-Oxo-pimeloyl-[acyl-carrier protein] methyl ester -> 3-Hydroxypimeloyl-[acyl-carrier protein] methyl ester + NADP+  (cytoplasm)
   Genes: fabG or fabG or SCO1346 or SCO1815 or SCI8.16 or fabG or SCD31.06

161. 3-Oxo-pimeloyl-[ACP] methyl ester dehydratase, EC 4.2.1.59
   3-Hydroxypimeloyl-[acyl-carrier protein] methyl ester -> Enoylpimeloyl-[acyl-carrier protein] methyl ester + H2O  (cytoplasm)

162. Enoylpimeloyl-[ACP] methyl ester reductase, EC 1.3.1.10
   Enoylpimeloyl-[acyl-carrier protein] methyl ester + H+ + NADPH -> NADP+ + Pimeloyl-[acyl-carrier protein] methyl ester  (cytoplasm)
   Genes: SCO1814

163. Pimeloyl-[ACP] methyl ester esterase, EC 3.1.1.85
   H2O + Pimeloyl-[acyl-carrier protein] methyl ester -> Methanol + Pimeloyl-[acyl-carrier protein]  (cytoplasm)

164. pyridoxamine kinase, EC 2.7.1.35
   ATP + Pyridoxamine -> ADP + H+ + Pyridoxamine 5'-phosphate  (cytoplasm)

165. pyridoxal kinase, EC 2.7.1.35
   ATP + Pyridoxal -> ADP + H+ + Pyridoxal 5'-phosphate  (cytoplasm)

166. pyridoxine kinase, EC 2.7.1.35
   ATP + Pyridoxine -> ADP + H+ + Pyridoxine 5'-phosphate  (cytoplasm)

167. pyridoxine 5'-phosphate oxidase, EC 1.4.3.5
   O2 + Pyridoxine 5'-phosphate -> Hydrogen peroxide + Pyridoxal 5'-phosphate  (cytoplasm)
   Genes: SCD10.19c or SC6F11.16c

168. thiamine kinase, EC 2.7.1.89
   ATP + Thiamin -> ADP + H+ + Thiamin monophosphate  (cytoplasm)

169. tyrosine lyase, EC 4.1.99.19
   S-Adenosyl-L-methionine + NADPH + L-Tyrosine -> p-Cresol + 5'-Deoxyadenosine + dehydroglycine + H+ + L-Methionine + NADP+  (cytoplasm)
   Genes: thiG

170. acyl-carrier protein synthase (cpk)
   apoprotein [acyl carrier protein] (cpk) + CoA -> Acyl carrier protein (specific to coelimycin) + H+ + Adenosine 3',5'-bisphosphate  (cytoplasm)

171. acyl-carrier-protein phosphodiesterase (cpk)
   Acyl carrier protein (specific to coelimycin) + H2O -> apoprotein [acyl carrier protein] (cpk) + H+ + Pantetheine 4'-phosphate  (cytoplasm)
   Genes: SCJ4.27

Subsystem: Cofactor and Prosthetic Group Biosynthesis